Pathway figure: Network based on a restricted number of genes after selection of topological parameters
Paper: A transcriptome-based protein network that identifies new therapeutic targets in colorectal cancer. Stéphanie Durand, et al. BMC Genomics. 2017;18:758. PMC5622428, Fig. 4
Text mining of the figure suggests these Homo sapiens genes: WNT2, COMA, BCL2, CASP2, FAS, VEGFA, CFLAR, PLAU, OSTC

Caption: Network based on a restricted number of genes after selection of topological parameters. a Network based on 57 genes showing a node degree superior to 11 (median of node degree of 111 genes-based network). b Network based on 32 genes showing a node degree superior to 11 and a clustering coefficient superior to 0.55 (median of clustering coefficient of 111 genes-based network). Blue color of edges indicated a physical interaction between 2 nodes. The thickness of edges was correlated with the score confidence (large for a high score). The node shape illustrated the specific PCR array: Apoptosis: square, Cancer Pathway: hexagon, Lipoprotein signaling and cholesterol metabolism: circles, Drug metabolism: diamond and Wnt pathway: octagon. The color intensity of nodes was related to transcriptome deregulation (red for up-regulation and green for down-regulation in CRC as compared to NT). Genes showing a deregulation in more than 75% of CRC were characterized by bold line of shape node
